ModelSEED biochemistry: EC 1.17.99

27 reactions.

2 H2O + Phenylacetyl-CoA + Acceptor <=> CoA + 3 H+ + Benzoylformate + Donor-H2
  PHENACEOX-RXN.c, rxn20531; EC 1.17.99.-; MetaCyc PHENACEOX-RXN; not balanced as written (CPDFORMERROR)
2 H2O + Phenylacetyl-CoA + Acceptor <=> CoA + 3 H+ + Benzoylformate + Donor-H2
  PHENACEOX-RXN.e, rxn20532; EC 1.17.99.-; MetaCyc PHENACEOX-RXN; not balanced as written (CPDFORMERROR); obsolete duplicate of rxn20531
H2O + Niacin + Acceptor <=> 6-Hydroxynicotinate + Donor-H2
  RXN-11353.c, rxn21664; EC 1.17.99.-; MetaCyc RXN-11353; not balanced as written (CPDFORMERROR)
(25S)-3alpha,7alpha,12alpha-Trihydroxy-5beta-cholestan-26-oyl-CoA + Acceptor <=> (24E)-3alpha,7alpha,12alpha-trihydroxy-5beta-cholest-24-enoyl-CoA + Donor-H2
  RXN-9798.c, rxn25842; EC 1.17.99.-; MetaCyc RXN-9798; not balanced as written (CPDFORMERROR)
(25S)-3alpha,7alpha,12alpha-Trihydroxy-5beta-cholestan-26-oyl-CoA + Acceptor <=> (24E)-3alpha,7alpha,12alpha-trihydroxy-5beta-cholest-24-enoyl-CoA + Donor-H2
  RXN-9798.x, rxn25843; EC 1.17.99.-; MetaCyc RXN-9798; not balanced as written (CPDFORMERROR); obsolete duplicate of rxn25842
H2O + p-Ethylphenol + Acceptor <=> S-1-(4-hydroxyphenyl)-ethanol + Donor-H2
  RXN-9831.c, rxn25870; EC 1.17.99.-; MetaCyc RXN-9831; not balanced as written (CPDFORMERROR)
H2O + 2,4-Dimethylphenol + 2 Acceptor <=> 2 Donor-H2 + 4-hydroxy-3-methylbenzaldehyde
  unnamed reaction, rxn41565; EC 1.17.99.-; MetaCyc RXN-16969; not balanced as written (CPDFORMERROR)
H2O + Cholesterol + Acceptor <=> 25-Hydroxycholesterol + Donor-H2
  unnamed reaction, rxn44336; EC 1.17.99.M1; MetaCyc RXN-19741; not balanced as written (CPDFORMERROR)
H2O + p-Cresol + Ferredoxin <=> p-Hydroxybenzaldehyde + Reducedferredoxin
  4-cresol:acceptor oxidoreductase (methyl-hydroxylating), rxn06214; EC 1.17.99.1; not balanced as written (CPDFORMERROR)
H2O + p-Cresol + A <=> p-Hydroxybenzaldehyde + AH2
  4-cresol:acceptor oxidoreductase (methyl-hydroxylating), rxn07206; EC 1.17.99.1; KEGG R07223; not balanced as written (MI:H:-4/N:-1/R:-1)
H2O + p-Cresol + 4 Ferredoxin <=> p-Hydroxybenzaldehyde + 4 Reducedferredoxin
  4-cresol:acceptor oxidoreductase (methyl-hydroxylating), rxn11963; EC 1.17.99.1; not balanced as written (CPDFORMERROR)
H2O + p-Cresol + 4 Oxidizedferredoxin <=> 4 H+ + p-Hydroxybenzaldehyde + 4 Reducedferredoxin
  4-cresol:acceptor oxidoreductase (methyl-hydroxylating), rxn14227; EC 1.17.99.1; KEGG R02675; not balanced as written (CI:-4)
H2O + p-Cresol + Acceptor <=> 2 H+ + p-Hydroxybenzaldehyde + Donor-H2
  p-cresol methylhydroxylase, rxn17194; EC 1.17.99.1; MetaCyc 1.17.99.1-RXN; also called 4-cresol dehydrogenase (hydroxylating); 4-methylphenol dehydrogenase (hydroxylating); 4-methylphenol:acceptor oxidoreductase (methyl-hydroxylating); p-cresol-(acceptor) oxidoreductase (hydroxylating); not balanced as written (CPDFORMERROR)
H2O + Ethylenzene + A <=> (S)-1-Phenylethanol + AH2
  ethylbenzene:(acceptor) oxidoreductase, rxn06960; EC 1.17.99.2; KEGG R05745; not balanced as written (MI:H:-2/N:-1/R:-1)
H2O + Ethylenzene + Acceptor <=> (S)-1-Phenylethanol + Donor-H2
  ethylbenzene:(acceptor) oxidoreductase, rxn23312; EC 1.17.99.2; MetaCyc RXN-1301; also called ethylbenzene dehydrogenase; ethylbenzene hydroxylase; ethylbenzene:acceptor oxidoreductase; not balanced as written (CPDFORMERROR)
H2O + Ethylenzene + Acceptor <=> (S)-1-Phenylethanol + Donor-H2
  ethylbenzene:(acceptor) oxidoreductase, rxn23313; EC 1.17.99.2; MetaCyc RXN-1301; also called ethylbenzene dehydrogenase; ethylbenzene hydroxylase; ethylbenzene:acceptor oxidoreductase; not balanced as written (CPDFORMERROR); obsolete duplicate of rxn23312
H2O + (25R)-3alpha,7alpha,12alpha-Trihydroxy-5beta-cholestan-26-oyl-CoA + A <=> (24R,25R)-3alpha,7alpha,12alpha,24-Tetrahydroxy-5beta-cholestan-26- oyl-CoA + AH2
  (25R)-3alpha,7alpha,12alpha-trihydroxy-5beta-cholestan-26-oyl-CoA:acceptor 24-oxidoreductase (24R-hydroxylating), rxn07253; EC 1.17.99.3; KEGG R07374; also called (25R)-3alpha,7alpha,12alpha-trihydroxy-5beta-cholestan-26-oyl-; CoA:acceptor 24-oxidoreductase (24R-hydroxylating); not balanced as written (MI:H:-2/N:-1/R:-1)
A + (25S)-3alpha,7alpha-Dihydroxy-5beta-cholestanoyl-CoA <=> 3alpha,7alpha-Dihydroxy-5beta-cholest-24-enoyl-CoA + AH2
  (25S)-3alpha,7alpha-dihydroxy-5beta-cholestanoyl-CoA:acceptor 24,25-oxidoreductase, rxn14015; EC 1.17.99.3; KEGG R08740; also called (25S)-3alpha,7alpha-dihydroxy-5beta-cholestanoyl-CoA:acceptor24,25-oxidoreductase; not balanced as written (MI:H:-2/N:-1/R:-1)
A + (25S)-3alpha,7alpha,12alpha-Trihydroxy-5beta-cholestan-26-oyl-CoA <=> 3alpha,7alpha,12alpha-Trihydroxy-5beta-cholest-24-enoyl-CoA + AH2
  (25S)-3alpha,7alpha,12alpha-trihydroxy-5beta-cholestan-26-oyl-CoA:acceptor 24,25-oxidoreductase, rxn14367; EC 1.17.99.3; KEGG R08735; not balanced as written (MI:H:-2/N:-1/R:-1)
H2O + (25R)-3alpha,7alpha,12alpha-Trihydroxy-5beta-cholestan-26-oyl-CoA + Acceptor <=> (24R)-hydroxy,(25R)-trihydroxycholestanoyl-CoA + Donor-H2
  trihydroxycoprostanoyl-CoA oxidase, rxn17195; EC 1.17.99.3; MetaCyc 1.17.99.3-RXN; also called (25R)-3alpha,7alpha,12alpha-trihydroxy-5beta-cholestan-26-oyl-CoA:acceptor 24-oxidoreductase (24R-hydroxylating); 3alpha,7alpha,12alpha-trihydroxy-5beta-cholestan-26-oate 24-hydroxylase; 3alpha,7alpha,12alpha-trihydroxy-5beta-cholestanoyl-CoA 24-hydroxylase; 3alpha,7alpha,12alpha-trihydroxy-5beta-cholestanoyl-CoA oxidase; not balanced as written (CPDFORMERROR)
H2O + Uracil + A <=> Malonylurea + AH2
  uracil:acceptor oxidoreductase, rxn05911; EC 1.17.99.4; KEGG R00976; not balanced as written (MI:H:-3/N:-1/R:-1|CI:-1)
H2O + Thymine + A <=> AH2 + 5-Methylbarbiturate
  thymine:acceptor oxidoreductase, rxn05999; EC 1.17.99.4; KEGG R01413; not balanced as written (MI:H:-2/N:-1/R:-1)
H2O + Thymine + Acceptor <=> H+ + 5-Methylbarbiturate + Donor-H2
  uracil/thymine dehydrogenase, rxn25053; EC 1.17.99.4; MetaCyc RXN-8646; also called uracil dehydrogenase; uracil oxidase; uracil-thymine oxidase; uracil:acceptor oxidoreductase; not balanced as written (CPDFORMERROR)
H2O + Uracil + Acceptor <=> 2 H+ + Malonylurea + Donor-H2
  uracil/thymine dehydrogenase, rxn27424; EC 1.17.99.4; MetaCyc URACIL-DEHYDROGENASE-RXN; also called uracil dehydrogenase; uracil oxidase; uracil-thymine oxidase; uracil:acceptor oxidoreductase; not balanced as written (CPDFORMERROR)
FADH2 + Chenodiol => H2O + FAD + Lithocholate
  lithocholate:FAD oxidoreductase (7alpha-dehydroxylating), rxn02797; EC 1.17.99.5; KEGG R03978; MetaCyc RXN-8659; Rhea 11572, 11573, 11574, 11575; also called 7alpha-dehydroxylase; bile acid 7-dehydroxylase; bile-acid 7alpha-dehydroxylase; cholate 7alpha-dehydroxylase
Cholate + FADH2 => H2O + FAD + Deoxycholate
  deoxycholate:FAD oxidoreductase (7alpha-dehydroxylating), rxn04997; EC 1.17.99.5; KEGG R07220; MetaCyc RXN-8658; Rhea 16717, 16718, 16719, 16720; also called 7alpha-dehydroxylase; bile acid 7-dehydroxylase; bile-acid 7alpha-dehydroxylase; cholate 7alpha-dehydroxylase
H2O + Acceptor + tRNAs-Asp-with-queuosine <=> Donor-H2 + tRNAs-containing-epoxy-quenosine
  unnamed reaction, rxn43216; EC 1.17.99.6; MetaCyc RXN-12104; not balanced as written (CPDFORMERROR)